Tetradecanoylphorbol Acetate (part 7 of 18)
Homo sapiens, Comparative Toxicogenomics Database, MeSH D013755

- SB 203580 promotes the reaction [magnolin inhibits the reaction [Tetradecanoylphorbol Acetate results in increased secretion of IL6 protein]] (PMID 30919561)
- SMPD1 mutant form inhibits the reaction [Tetradecanoylphorbol Acetate results in increased expression of and results in increased stability of IL6 mRNA] (PMID 24951586)
- SMPD1 mutant form inhibits the reaction [Tetradecanoylphorbol Acetate results in increased expression of IL6 protein] (PMID 24951586)
- sodium bichromate inhibits the reaction [[Ionomycin co-treated with Tetradecanoylphorbol Acetate] results in increased secretion of IL6 protein] (PMID 17685462)
- Spironolactone inhibits the reaction [[Tetradecanoylphorbol Acetate co-treated with Lipopolysaccharides] results in increased expression of IL6 protein] (PMID 17051331)
- Sulfasalazine inhibits the reaction [[Tetradecanoylphorbol Acetate co-treated with Lipopolysaccharides] results in increased expression of IL6 protein] (PMID 17051331)
- tepoxalin inhibits the reaction [Tetradecanoylphorbol Acetate results in increased expression of IL6 mRNA] (PMID 7759567)
- [Tetradecanoylphorbol Acetate co-treated with 2-Propanol] results in increased expression of and results in increased secretion of IL6 protein (PMID 24964617)
- [Tetradecanoylphorbol Acetate co-treated with Calcimycin] inhibits the reaction [semaglutide inhibits the reaction [Lipopolysaccharides results in increased secretion of IL6 protein]] (PMID 36075570)
- [Tetradecanoylphorbol Acetate co-treated with Calcimycin] results in increased expression of and results in increased secretion of IL6 protein (PMID 19416633, 30254419)
- [Tetradecanoylphorbol Acetate co-treated with Calcimycin] results in increased expression of IL6 mRNA (PMID 17588137, 18958421, 19118619)
- [Tetradecanoylphorbol Acetate co-treated with Calcimycin] results in increased expression of IL6 protein (PMID 24131540)
- [Tetradecanoylphorbol Acetate co-treated with Calcimycin] results in increased secretion of IL6 protein (PMID 17588137, 18958421, 19118619)
- [Tetradecanoylphorbol Acetate co-treated with Dinitrochlorobenzene] results in increased expression of and results in increased secretion of IL6 protein (PMID 24964617)
- [Tetradecanoylphorbol Acetate co-treated with Ionomycin] results in increased expression of IL6 mRNA (PMID 18434080)
- [Tetradecanoylphorbol Acetate co-treated with Ionomycin] results in increased expression of IL6 protein (PMID 17572062)
- [Tetradecanoylphorbol Acetate co-treated with nickel sulfate] results in increased expression of and results in increased secretion of IL6 protein (PMID 24964617)
- [Tetradecanoylphorbol Acetate co-treated with Potassium Dichromate] results in increased expression of and results in increased secretion of IL6 protein (PMID 24964617)
- [Tetradecanoylphorbol Acetate co-treated with Sodium Dodecyl Sulfate] results in increased expression of and results in increased secretion of IL6 protein (PMID 24964617)
- [Tetradecanoylphorbol Acetate co-treated with Toluene 2,4-Diisocyanate] results in increased expression of and results in increased secretion of IL6 protein (PMID 24964617)
- Tetradecanoylphorbol Acetate promotes the reaction [benz(a)anthracene results in increased expression of IL6 mRNA] (PMID 22643241)
- Tetradecanoylphorbol Acetate promotes the reaction [benz(a)anthracene results in increased secretion of IL6 protein] (PMID 22643241)
- Tetradecanoylphorbol Acetate results in increased expression of and results in increased secretion of IL6 protein (PMID 30696844)
- Tetradecanoylphorbol Acetate results in increased expression of and results in increased stability of IL6 mRNA (PMID 24951586)
- U 0126 inhibits the reaction [[bisphenol A co-treated with Tetradecanoylphorbol Acetate] results in increased expression of IL6 protein] (PMID 25128825)
- withaferin A inhibits the reaction [Tetradecanoylphorbol Acetate results in increased expression of IL6 mRNA] (PMID 20438634)
- withaferin A inhibits the reaction [Tetradecanoylphorbol Acetate results in increased secretion of IL6 protein] (PMID 20438634)
- [Zinc co-treated with Tetradecanoylphorbol Acetate] affects the expression of IL6R mRNA (PMID 16979875)
- [Zinc co-treated with Tetradecanoylphorbol Acetate] affects the expression of IL9R mRNA (PMID 16979875)
- fulvic acid inhibits the reaction [[Tetradecanoylphorbol Acetate co-treated with Calcimycin] results in increased expression of INHBC mRNA] (PMID 21331654)
- [Tetradecanoylphorbol Acetate co-treated with Calcimycin] results in increased expression of INHBC mRNA (PMID 21331654)
- [Zinc co-treated with Tetradecanoylphorbol Acetate] affects the expression of IRAK3 mRNA (PMID 16979875)
- pyrrolidine dithiocarbamic acid inhibits the reaction [[Tetradecanoylphorbol Acetate co-treated with Ionomycin] results in increased expression of IRF4 mRNA] (PMID 15477007)
- [Tetradecanoylphorbol Acetate co-treated with Ionomycin] results in increased expression of IRF4 mRNA (PMID 15477007)
- fulvic acid inhibits the reaction [[Tetradecanoylphorbol Acetate co-treated with Calcimycin] results in increased expression of IRF8 mRNA] (PMID 21331654)
- [Tetradecanoylphorbol Acetate co-treated with Calcimycin] results in increased expression of IRF8 mRNA (PMID 21331654)
- fulvic acid inhibits the reaction [[Tetradecanoylphorbol Acetate co-treated with Calcimycin] results in increased expression of ITGA2 mRNA] (PMID 21331654)
- [Tetradecanoylphorbol Acetate co-treated with Calcimycin] results in increased expression of ITGA2 mRNA (PMID 21331654)
- 10-(4'-(N-diethylamino)butyl)-2-chlorophenoxazine inhibits the reaction [Tetradecanoylphorbol Acetate results in increased expression of ITGA2B protein] (PMID 20523355)
- 6-hydroxy-2,5,7,8-tetramethylchroman-2-carboxylic acid inhibits the reaction [Tetradecanoylphorbol Acetate results in increased expression of ITGA2B protein] (PMID 20523355)
- acetovanillone inhibits the reaction [Tetradecanoylphorbol Acetate results in increased expression of ITGA2B protein] (PMID 20523355)
- Acetylcysteine inhibits the reaction [Tetradecanoylphorbol Acetate results in increased expression of ITGA2B protein] (PMID 20523355)
- alpha-cyano-(3,4-dihydroxy)-N-benzylcinnamide inhibits the reaction [Tetradecanoylphorbol Acetate results in increased expression of ITGA2B protein] (PMID 20523355)
- diphenyleneiodonium inhibits the reaction [Tetradecanoylphorbol Acetate results in increased expression of ITGA2B protein] (PMID 20523355)
- Quercetin inhibits the reaction [Tetradecanoylphorbol Acetate results in increased expression of ITGA2B protein] (PMID 20523355)
- U 0126 inhibits the reaction [Tetradecanoylphorbol Acetate results in increased expression of ITGA2B protein] (PMID 20523355)
- Atrazine inhibits the reaction [Tetradecanoylphorbol Acetate results in increased expression of ITGA5 mRNA] (PMID 24211529)
- 2-(2-amino-3-methoxyphenyl)-4H-1-benzopyran-4-one inhibits the reaction [Tetradecanoylphorbol Acetate affects the localization of ITGAL protein] (PMID 20883105)
- 2,4,5,2',4',5'-hexachlorobiphenyl inhibits the reaction [Tetradecanoylphorbol Acetate results in increased expression of ITGAM protein] (PMID 26330309)
- 4-(2-aminoethyl)benzenesulfonylfluoride inhibits the reaction [Tetradecanoylphorbol Acetate results in increased localization of ITGAM protein] (PMID 10739673)
- dimemorfan inhibits the reaction [Tetradecanoylphorbol Acetate results in increased expression of ITGAM protein] (PMID 18500357)
- fulvic acid inhibits the reaction [[Tetradecanoylphorbol Acetate co-treated with Calcimycin] results in increased expression of ITGAM mRNA] (PMID 21331654)
- [salvin co-treated with Tetradecanoylphorbol Acetate] results in increased expression of ITGAM protein (PMID 11504768)
- Staurosporine inhibits the reaction [Tetradecanoylphorbol Acetate results in increased expression of ITGAM protein] (PMID 18500357)
- [Tetradecanoylphorbol Acetate co-treated with Calcimycin] results in increased expression of ITGAM mRNA (PMID 21331654)
- Tosyllysine Chloromethyl Ketone inhibits the reaction [Tetradecanoylphorbol Acetate results in increased localization of ITGAM protein] (PMID 10739673)
- Tosylphenylalanyl Chloromethyl Ketone inhibits the reaction [Tetradecanoylphorbol Acetate results in increased localization of ITGAM protein] (PMID 10739673)
- [Zinc co-treated with Tetradecanoylphorbol Acetate] affects the expression of ITGAX mRNA (PMID 16979875)
- 2-(2-amino-3-methoxyphenyl)-4H-1-benzopyran-4-one inhibits the reaction [Tetradecanoylphorbol Acetate affects the localization of ITGB2 protein] (PMID 20883105)
- acteoside inhibits the reaction [Tetradecanoylphorbol Acetate results in increased expression of ITGB2 protein] (PMID 16393473)
- crenatoside inhibits the reaction [Tetradecanoylphorbol Acetate results in increased expression of ITGB2 protein] (PMID 16393473)
- Staurosporine inhibits the reaction [Tetradecanoylphorbol Acetate results in increased expression of ITGB2 protein] (PMID 16393473)
- 10-(4'-(N-diethylamino)butyl)-2-chlorophenoxazine inhibits the reaction [Tetradecanoylphorbol Acetate results in increased expression of ITGB3 protein] (PMID 20523355)
- 6-hydroxy-2,5,7,8-tetramethylchroman-2-carboxylic acid inhibits the reaction [Tetradecanoylphorbol Acetate results in increased expression of ITGB3 protein] (PMID 20523355)
- acetovanillone inhibits the reaction [Tetradecanoylphorbol Acetate results in increased expression of ITGB3 protein] (PMID 20523355)
- Acetylcysteine inhibits the reaction [Tetradecanoylphorbol Acetate results in increased expression of ITGB3 protein] (PMID 20523355)
- alpha-cyano-(3,4-dihydroxy)-N-benzylcinnamide inhibits the reaction [Tetradecanoylphorbol Acetate results in increased expression of ITGB3 protein] (PMID 20523355)
- diphenyleneiodonium inhibits the reaction [Tetradecanoylphorbol Acetate results in increased expression of ITGB3 protein] (PMID 20523355)
- pyrazolanthrone inhibits the reaction [Tetradecanoylphorbol Acetate results in increased expression of ITGB3 protein] (PMID 20523355)
- Quercetin inhibits the reaction [Tetradecanoylphorbol Acetate results in increased expression of ITGB3 protein] (PMID 20523355)
- tellimagrandin I inhibits the reaction [Tetradecanoylphorbol Acetate results in increased expression of ITGB3 protein] (PMID 14757314)
- U 0126 inhibits the reaction [Tetradecanoylphorbol Acetate results in increased expression of ITGB3 protein] (PMID 20523355)
- [Zinc co-treated with Tetradecanoylphorbol Acetate] affects the expression of ITGB6 mRNA (PMID 16979875)
- [2-butenal co-treated with Tetradecanoylphorbol Acetate] results in decreased expression of ITGB8 mRNA (PMID 24849683)
- Curcumin inhibits the reaction [Tetradecanoylphorbol Acetate results in increased expression of IVL mRNA] (PMID 17148446)
- 1,2-bis(2-aminophenoxy)ethane N,N,N',N'-tetraacetic acid acetoxymethyl ester inhibits the reaction [Tetradecanoylphorbol Acetate affects the localization of JUN protein] (PMID 20590612)
- 2-(2-amino-3-methoxyphenyl)-4H-1-benzopyran-4-one inhibits the reaction [Tetradecanoylphorbol Acetate results in increased expression of and results in increased activity of JUN protein] (PMID 18628248)
- 2-(2-amino-3-methoxyphenyl)-4H-1-benzopyran-4-one inhibits the reaction [Tetradecanoylphorbol Acetate results in increased expression of JUN protein] (PMID 25656647)
- 3-caffeoyl-4-dihydrocaffeoylquinic acid inhibits the reaction [Tetradecanoylphorbol Acetate affects the localization of JUN protein] (PMID 20599481)
- Amiodarone inhibits the reaction [[Ionomycin co-treated with Tetradecanoylphorbol Acetate] results in increased activity of JUN protein] (PMID 25073960)
- antroquinonol inhibits the reaction [Tetradecanoylphorbol Acetate results in increased expression of JUN protein] (PMID 25656647)
- artenimol inhibits the reaction [Tetradecanoylphorbol Acetate affects the localization of and results in increased phosphorylation of JUN protein] (PMID 20152819)
- bathocuproine sulfonate inhibits the reaction [pyrrolidine dithiocarbamic acid promotes the reaction [[Tetradecanoylphorbol Acetate co-treated with Ionomycin] results in increased expression of JUN protein]] (PMID 15477007)
- Benzofurans analog inhibits the reaction [Tetradecanoylphorbol Acetate results in increased expression of JUN protein] (PMID 30696844)
- Bezafibrate inhibits the reaction [Tetradecanoylphorbol Acetate results in increased expression of JUN mRNA] (PMID 17360982)
- Bezafibrate inhibits the reaction [Tetradecanoylphorbol Acetate results in increased expression of JUN protein] (PMID 17360982)
- bisindolylmaleimide I inhibits the reaction [Tetradecanoylphorbol Acetate results in increased expression of and results in increased activity of JUN protein] (PMID 18628248)
- bisindolylmaleimide I inhibits the reaction [Tetradecanoylphorbol Acetate results in increased expression of and results in increased phosphorylation of JUN protein] (PMID 18628248)
- Capsaicin inhibits the reaction [[Tetradecanoylphorbol Acetate co-treated with Ionomycin] results in increased expression of JUN protein] (PMID 9580328)
- cordycepin inhibits the reaction [Tetradecanoylphorbol Acetate results in increased activity of JUN protein] (PMID 20043135)
- Curcumin inhibits the reaction [Tetradecanoylphorbol Acetate results in increased expression of and results in increased activity of JUN protein] (PMID 18628248)
- Curcumin inhibits the reaction [Tetradecanoylphorbol Acetate results in increased expression of JUN protein] (PMID 17148446)
- Go 6976 inhibits the reaction [Tetradecanoylphorbol Acetate affects the localization of JUN protein] (PMID 20152819, 21354279)
- Heparin inhibits the reaction [Tetradecanoylphorbol Acetate results in increased activity of JUN protein] (PMID 1730747)
- [Ionomycin co-treated with Tetradecanoylphorbol Acetate] results in increased activity of JUN protein (PMID 25073960)
- [JUN gene mutant form results in increased activity of JUN protein] which results in increased susceptibility to Tetradecanoylphorbol Acetate (PMID 27278863, 27278863)
- [Lipopolysaccharides co-treated with Tetradecanoylphorbol Acetate] results in increased expression of JUN mRNA (PMID 9122163)
- Luteolin analog inhibits the reaction [Tetradecanoylphorbol Acetate affects the localization of JUN protein] (PMID 30133131)
- magnolin affects the reaction [Tetradecanoylphorbol Acetate affects the localization of JUN protein] (PMID 30919561)
- Manganese promotes the reaction [Tetradecanoylphorbol Acetate results in increased expression of JUN protein] (PMID 22561169)
- Manganese promotes the reaction [Tetradecanoylphorbol Acetate results in increased phosphorylation of JUN protein] (PMID 22561169)
- Melitten inhibits the reaction [Tetradecanoylphorbol Acetate results in increased localization of JUN protein] (PMID 20082219)
- Metformin inhibits the reaction [Tetradecanoylphorbol Acetate affects the localization of JUN protein] (PMID 20590612)
- Methohexital inhibits the reaction [[Tetradecanoylphorbol Acetate co-treated with Ionomycin] results in increased expression of JUN mRNA] (PMID 15263067)
- Pentobarbital inhibits the reaction [[Tetradecanoylphorbol Acetate co-treated with Ionomycin] results in increased expression of JUN mRNA] (PMID 15263067)
- Pentosan Sulfuric Polyester inhibits the reaction [Tetradecanoylphorbol Acetate results in increased activity of JUN protein] (PMID 1730747)
- piperine inhibits the reaction [Tetradecanoylphorbol Acetate affects the localization of JUN protein] (PMID 21354279)
- piperine inhibits the reaction [Tetradecanoylphorbol Acetate results in increased phosphorylation of JUN protein] (PMID 21354279)
- pirinixic acid inhibits the reaction [Tetradecanoylphorbol Acetate results in increased expression of JUN mRNA] (PMID 17360982)
- pirinixic acid inhibits the reaction [Tetradecanoylphorbol Acetate results in increased expression of JUN protein] (PMID 17360982)
- pyrazolanthrone inhibits the reaction [Tetradecanoylphorbol Acetate affects the localization of JUN protein] (PMID 30133131)
- pyrrolidine dithiocarbamic acid promotes the reaction [[Tetradecanoylphorbol Acetate co-treated with Ionomycin] results in increased expression of JUN protein] (PMID 15477007)
- Quercetin inhibits the reaction [Tetradecanoylphorbol Acetate results in increased expression of and results in increased phosphorylation of JUN protein] (PMID 18628248)
- Quercetin inhibits the reaction [Tetradecanoylphorbol Acetate results in increased expression of JUN mRNA] (PMID 10484327)
- Quercetin inhibits the reaction [Tetradecanoylphorbol Acetate results in increased phosphorylation of JUN protein] (PMID 10484327)
- rottlerin inhibits the reaction [Tetradecanoylphorbol Acetate affects the localization of JUN protein] (PMID 20599481)
- rottlerin inhibits the reaction [Tetradecanoylphorbol Acetate results in increased expression of and results in increased activity of JUN protein] (PMID 18628248)
- rottlerin inhibits the reaction [Tetradecanoylphorbol Acetate results in increased expression of and results in increased phosphorylation of JUN protein] (PMID 18628248)
- Secobarbital inhibits the reaction [[Tetradecanoylphorbol Acetate co-treated with Ionomycin] results in increased expression of JUN mRNA] (PMID 15263067)
- Tetradecanoylphorbol Acetate affects the localization of and results in increased phosphorylation of JUN protein (PMID 20152819)
- [Tetradecanoylphorbol Acetate co-treated with Ionomycin] results in increased expression of JUN mRNA (PMID 15263067)
- [Tetradecanoylphorbol Acetate co-treated with Ionomycin] results in increased expression of JUN protein (PMID 15477007, 9580328)
- Tetradecanoylphorbol Acetate promotes the reaction [Mitoxantrone results in increased expression of JUN mRNA] (PMID 8219202)
- Tetradecanoylphorbol Acetate results in increased expression of and results in increased phosphorylation of JUN protein (PMID 18628248)
- Thiamylal inhibits the reaction [[Tetradecanoylphorbol Acetate co-treated with Ionomycin] results in increased expression of JUN mRNA] (PMID 15263067)
- Thiopental inhibits the reaction [[Tetradecanoylphorbol Acetate co-treated with Ionomycin] results in increased expression of JUN mRNA] (PMID 15263067)
- U 0126 inhibits the reaction [Tetradecanoylphorbol Acetate results in increased expression of JUN mRNA] (PMID 25463304)
- W 7 inhibits the reaction [Tetradecanoylphorbol Acetate affects the localization of JUN protein] (PMID 20590612)
- 2-(2-amino-3-methoxyphenyl)-4H-1-benzopyran-4-one inhibits the reaction [Tetradecanoylphorbol Acetate results in increased expression of JUNB] (PMID 15666830)
- benzyloxycarbonylleucyl-leucyl-leucine aldehyde inhibits the reaction [Curcumin inhibits the reaction [Tetradecanoylphorbol Acetate results in increased expression of JUNB protein]] (PMID 17148446)
- Curcumin inhibits the reaction [Tetradecanoylphorbol Acetate results in increased expression of JUNB protein] (PMID 17148446)
- Curcumin inhibits the reaction [Tetradecanoylphorbol Acetate results in increased expression of JUND protein] (PMID 17148446)
- [Zinc co-treated with Tetradecanoylphorbol Acetate] affects the expression of KIF20A mRNA (PMID 16979875)
- [Zinc co-treated with Tetradecanoylphorbol Acetate] affects the expression of KLF12 mRNA (PMID 16979875)
- pyrrolidine dithiocarbamic acid inhibits the reaction [[Tetradecanoylphorbol Acetate co-treated with Ionomycin] results in decreased expression of KLF4 mRNA] (PMID 15477007)
- [Tetradecanoylphorbol Acetate co-treated with Ionomycin] results in decreased expression of KLF4 mRNA (PMID 15477007)
- pyrrolidine dithiocarbamic acid inhibits the reaction [[Tetradecanoylphorbol Acetate co-treated with Ionomycin] results in increased expression of KLF6 mRNA] (PMID 15477007)
- [Tetradecanoylphorbol Acetate co-treated with Ionomycin] results in increased expression of KLF6 mRNA (PMID 15477007)
- [Ionomycin co-treated with Tetradecanoylphorbol Acetate] promotes the reaction [NFATC2 protein binds to KPNB1 protein] (PMID 17615583)
- Sodium Acetate inhibits the reaction [[Ionomycin co-treated with Tetradecanoylphorbol Acetate] promotes the reaction [NFATC2 protein binds to KPNB1 protein]] (PMID 17615583)
- Methohexital inhibits the reaction [[Tetradecanoylphorbol Acetate co-treated with Ionomycin] results in increased activity of KRAS protein] (PMID 15263067)
- Pentobarbital inhibits the reaction [[Tetradecanoylphorbol Acetate co-treated with Ionomycin] results in increased activity of KRAS protein] (PMID 15263067)
- Secobarbital inhibits the reaction [[Tetradecanoylphorbol Acetate co-treated with Ionomycin] results in increased activity of KRAS protein] (PMID 15263067)
- Thiamylal inhibits the reaction [[Tetradecanoylphorbol Acetate co-treated with Ionomycin] results in increased activity of KRAS protein] (PMID 15263067)
- [Zinc co-treated with Tetradecanoylphorbol Acetate] affects the expression of LAMB1 mRNA (PMID 16979875)
- [bathocuproine sulfonate co-treated with pyrrolidine dithiocarbamic acid] inhibits the reaction [[Tetradecanoylphorbol Acetate co-treated with Ionomycin] results in increased expression of LCP1 mRNA] (PMID 15477007)
- KT 5926 inhibits the reaction [Tetradecanoylphorbol Acetate results in increased phosphorylation of LCP1 protein] (PMID 14769871)
- [Tetradecanoylphorbol Acetate co-treated with Ionomycin] results in increased expression of LCP1 mRNA (PMID 15477007)
- Metformin inhibits the reaction [Tetradecanoylphorbol Acetate results in increased expression of LDLR protein] (PMID 29499335)
- [Zinc co-treated with Tetradecanoylphorbol Acetate] affects the expression of LIF mRNA (PMID 16979875)
- [Zinc co-treated with Tetradecanoylphorbol Acetate] affects the expression of LMO7 mRNA (PMID 16979875)
- [Dibutyl Phthalate co-treated with Tetradecanoylphorbol Acetate] results in increased expression of LPL protein (PMID 30218697)
- very low density lipoprotein triglyceride promotes the reaction [Tetradecanoylphorbol Acetate results in increased expression of LRP1 mRNA] (PMID 15910848)
- [bathocuproine sulfonate co-treated with pyrrolidine dithiocarbamic acid] inhibits the reaction [[Tetradecanoylphorbol Acetate co-treated with Ionomycin] results in decreased expression of LTBP4 mRNA] (PMID 15477007)
- pyrrolidine dithiocarbamic acid inhibits the reaction [[Tetradecanoylphorbol Acetate co-treated with Ionomycin] results in decreased expression of LTBP4 mRNA] (PMID 15477007)
- [Tetradecanoylphorbol Acetate co-treated with Ionomycin] results in decreased expression of LTBP4 mRNA (PMID 15477007)
- 2-(2-amino-3-methoxyphenyl)-4H-1-benzopyran-4-one inhibits the reaction [Tetradecanoylphorbol Acetate results in increased expression of MAP1LC3B protein] (PMID 20479004)
- juglone inhibits the reaction [Tetradecanoylphorbol Acetate results in increased expression of MAP1LC3B protein] (PMID 20479004)
- PIN1 protein promotes the reaction [Tetradecanoylphorbol Acetate results in increased expression of MAP1LC3B protein] (PMID 20479004)
- [2-(2-amino-3-methoxyphenyl)-4H-1-benzopyran-4-one results in decreased activity of MAP2K1 protein] inhibits the reaction [Tetradecanoylphorbol Acetate results in increased abundance of Reactive Oxygen Species] (PMID 16945329)
- [2-(2-amino-3-methoxyphenyl)-4H-1-benzopyran-4-one results in decreased activity of MAP2K1 protein] inhibits the reaction [Tetradecanoylphorbol Acetate results in increased expression of PPARG protein] (PMID 16945329)
- MAP2K1 protein affects the reaction [Tetradecanoylphorbol Acetate results in increased expression of PPARG protein] (PMID 16945329)
- PIN1 protein promotes the reaction [Tetradecanoylphorbol Acetate results in increased phosphorylation of MAP2K1 protein] (PMID 20479004)
- Tetradecanoylphorbol Acetate inhibits the reaction [lead acetate results in increased phosphorylation of and results in increased activity of MAP2K1 protein] (PMID 11861786)
- [Dibutyl Phthalate co-treated with Tetradecanoylphorbol Acetate] results in decreased expression of MAP2K2 protein (PMID 30218697)
- PIN1 protein promotes the reaction [Tetradecanoylphorbol Acetate results in increased phosphorylation of MAP2K2 protein] (PMID 20479004)
- pyrrolidine dithiocarbamic acid inhibits the reaction [[Tetradecanoylphorbol Acetate co-treated with Ionomycin] results in decreased expression of MAP2K2 mRNA] (PMID 15477007)
- [Tetradecanoylphorbol Acetate co-treated with Ionomycin] results in decreased expression of MAP2K2 mRNA (PMID 15477007)
- Tetradecanoylphorbol Acetate inhibits the reaction [lead acetate results in increased phosphorylation of and results in increased activity of MAP2K2 protein] (PMID 11861786)
- [MAP2K6 gene mutant form results in increased activity of MAP2K6 protein] which results in increased susceptibility to Tetradecanoylphorbol Acetate (PMID 27278863, 27278863)
- pyrazolanthrone inhibits the reaction [[MAP2K6 gene mutant form results in increased activity of MAP2K6 protein] which results in increased susceptibility to Tetradecanoylphorbol Acetate] (PMID 27278863, 27278863)
- SB 203580 inhibits the reaction [[MAP2K6 gene mutant form results in increased activity of MAP2K6 protein] which results in increased susceptibility to Tetradecanoylphorbol Acetate] (PMID 27278863, 27278863)
- [MAP3K1 gene mutant form results in increased activity of MAP3K1 protein] which results in increased susceptibility to Tetradecanoylphorbol Acetate (PMID 27278863, 27278863)
- pyrazolanthrone inhibits the reaction [[MAP3K1 gene mutant form results in increased activity of MAP3K1 protein] which results in increased susceptibility to Tetradecanoylphorbol Acetate] (PMID 27278863, 27278863)
- SB 203580 inhibits the reaction [[MAP3K1 gene mutant form results in increased activity of MAP3K1 protein] which results in increased susceptibility to Tetradecanoylphorbol Acetate] (PMID 27278863, 27278863)
- 1,2-bis(2-aminophenoxy)ethane N,N,N',N'-tetraacetic acid acetoxymethyl ester inhibits the reaction [Tetradecanoylphorbol Acetate results in increased phosphorylation of MAPK1 protein] (PMID 20590612)
- 2-(2-amino-3-methoxyphenyl)-4H-1-benzopyran-4-one inhibits the reaction [[Arsenic Trioxide co-treated with Tetradecanoylphorbol Acetate] results in increased phosphorylation of and results in increased activity of MAPK1 protein] (PMID 14610070)
- 2-(2-amino-3-methoxyphenyl)-4H-1-benzopyran-4-one inhibits the reaction [[Tetradecanoylphorbol Acetate co-treated with Calcimycin] results in increased phosphorylation of MAPK1 protein] (PMID 19416633)
- 2-(2-amino-3-methoxyphenyl)-4H-1-benzopyran-4-one inhibits the reaction [Tetradecanoylphorbol Acetate results in increased activity of MAPK1 protein] (PMID 9545260)
- 2-(2-amino-3-methoxyphenyl)-4H-1-benzopyran-4-one inhibits the reaction [Tetradecanoylphorbol Acetate results in increased phosphorylation of and results in increased activity of MAPK1 protein] (PMID 16091123)
- 2-(2-amino-3-methoxyphenyl)-4H-1-benzopyran-4-one inhibits the reaction [Tetradecanoylphorbol Acetate results in increased phosphorylation of MAPK1 protein] (PMID 12781867, 18628248, 19945525)
- 2-(2-chloro-4-iodophenylamino)-N-cyclopropylmethoxy-3,4-difluorobenzamide inhibits the reaction [Tetradecanoylphorbol Acetate results in increased activity of MAPK1 protein] (PMID 11728381)
- 3-caffeoyl-4-dihydrocaffeoylquinic acid inhibits the reaction [Tetradecanoylphorbol Acetate results in increased phosphorylation of MAPK1 protein] (PMID 20599481)
- 5,7-dihydroxy-6-methoxy-2-phenylchromen-4-one inhibits the reaction [Tetradecanoylphorbol Acetate results in increased phosphorylation of MAPK1 protein] (PMID 22245252)
- Acetylcysteine inhibits the reaction [Tetradecanoylphorbol Acetate results in increased phosphorylation of MAPK1 protein] (PMID 15978937)
- antroquinonol inhibits the reaction [Tetradecanoylphorbol Acetate results in increased phosphorylation of MAPK1 protein] (PMID 25656647)
- [Arsenic Trioxide co-treated with Tetradecanoylphorbol Acetate] results in increased phosphorylation of and results in increased activity of MAPK1 protein (PMID 14610070)
- Arsenic Trioxide inhibits the reaction [Tetradecanoylphorbol Acetate results in increased phosphorylation of MAPK1 protein] (PMID 23253724)
- artenimol inhibits the reaction [Tetradecanoylphorbol Acetate results in increased phosphorylation of MAPK1 protein] (PMID 20152819)
- ascofuranone inhibits the reaction [Tetradecanoylphorbol Acetate results in increased activity of and results in increased phosphorylation of MAPK1 protein] (PMID 17114644)
- bathocuproine sulfonate inhibits the reaction [pyrrolidine dithiocarbamic acid promotes the reaction [[Tetradecanoylphorbol Acetate co-treated with Ionomycin] results in increased phosphorylation of MAPK1 protein]] (PMID 15477007)
- Bee Venoms promotes the reaction [Tetradecanoylphorbol Acetate results in increased phosphorylation of and results in increased activity of MAPK1 protein] (PMID 19969058)
- Benzofurans analog inhibits the reaction [Tetradecanoylphorbol Acetate results in increased phosphorylation of MAPK1 protein] (PMID 30696844)
- bisindolylmaleimide I inhibits the reaction [[Arsenic Trioxide co-treated with Tetradecanoylphorbol Acetate] results in increased phosphorylation of and results in increased activity of MAPK1 protein] (PMID 14610070)
- bisindolylmaleimide I inhibits the reaction [Tetradecanoylphorbol Acetate results in increased phosphorylation of MAPK1 protein] (PMID 18628248)
